Relations of Homo sapiens CA9 in PhosphoSitePlus, through Pathway Commons

CA9 has its phosphorylation controlled by PRKACA [PMID 22037869, 28692057].